Organism: Pseudomonas aeruginosa PAO1
Location: Cytoplasm
General function: Involved in [isocitrate dehydrogenase (NADP+)] kinase activity
Specific function: Bifunctional enzyme which can phosphorylate or dephosphorylate isocitrate dehydrogenase (IDH) on a specific serine residue. This is a regulatory mechanism which enables bacteria to bypass the Krebs cycle via the glyoxylate shunt in response to the source of carbon. When bacteria are grown on glucose, IDH is fully active and unphosphorylated, but when grown on acetate or ethanol, the activity of IDH declines drastically concomitant with its phosphorylation

Reactions
Adenosine triphosphate + [Isocitrate dehydrogenase (NADP+)] <=> ADP + [Isocitrate dehydrogenase (NADP+)] phosphate
Adenosine triphosphate + [isocitrate dehydrogenase (NADP(+))] => ADP + [isocitrate dehydrogenase (NADP(+))] phosphate
an isocitrate dehydrogenase + ATP <=> a phosphorylated isocitrate dehydrogenase + ADP

Metabolites
Adenosine triphosphate; ADP

Gene Ontology
Component: cell part; cytoplasm; intracellular part
Function: catalytic activity; hydrolase activity; hydrolase activity, acting on ester bonds; kinase activity; phosphatase activity; phosphoric ester hydrolase activity; protein kinase activity; transferase activity; transferase activity, transferring phosphorus-containing groups; [isocitrate dehydrogenase (NADP+)] kinase activity
Process: alcohol metabolic process; glucose metabolic process; hexose metabolic process; metabolic process; monosaccharide metabolic process; small molecule metabolic process

Protein: Isocitrate dehydrogenase kinase/phosphatase (aceK, PA1376); also called IDH kinase/phosphatase, IDHK/P